Organism: Haloarcula marismortui (strain ATCC 43049 / DSM 3752 / JCM 8966 / VKM B-1809) (Halobacterium marismortui)

Member: GTP cyclohydrolase MptA, gene mptA (rrnAC3309), UniProt Q5UXK3, EC 3.5.4.39
  GTP + H2O = 7,8-dihydroneopterin 2',3'-cyclic phosphate + formate + diphosphate + H(+) [RHEA:25860]
  Cofactors: Fe(2+)
  Function: Converts GTP to 7,8-dihydro-D-neopterin 2',3'-cyclic phosphate, the first intermediate in the biosynthesis of coenzyme methanopterin.
  Evidence for the pathway: by sequence model

Pathway: 5,6,7,8-tetrahydromethanopterin biosynthesis (cofactor biosynthesis) in Haloarcula marismortui (strain ATCC 43049 / DSM 3752 / JCM 8966 / VKM B-1809) (Halobacterium marismortui).
